WBP2NL (Homo sapiens): relations recorded in Comparative Toxicogenomics Database
Gene-to-gene relations here were derived automatically, often by joining two papers through a shared chemical. They need not mean that one gene acts on the other.

WBP2NL is affected by CGP 52608 [PMID 28238834]; aflatoxin B1 [PMID 27153756, 30157460]; hydralazine [PMID 17183730]; malathion [PMID 37047231]; paracetamol [PMID 26690555]; permethrin [PMID 37047231]; valproic acid [PMID 17183730].
WBP2NL is in a complex with RORA.